ANLN: pathway-derived functional interactions
Reactome functional interaction network. Organism: Homo sapiens.

- ANLN is functionally linked, without direction, to [same complex, shared input] RHOA.